MNXR166836: reaction in the MetaNetX namespace

Reaction: a 1,2-diacyl-sn-glycero-3-phospho-(1D-myo-inositol) + sn-glycero-3-phospho-1D-myo-inositol = 2 a 1-acyl-sn-glycero-3-phospho-(1D-myo-inositol)
Not balanced or not checked.
Compounds:
- a 1,2-diacyl-sn-glycero-3-phospho-(1D-myo-inositol) (MNXM1364165; chebi:57880), C11H16O13P*2, charge -1, SMILES [*]C(=O)OC[C@H](COP(=O)([O-])O[C@@H]1[C@H](O)[C@H](O)[C@@H](O)[C@H](O)[C@H]1O)OC([*])=O
- sn-glycero-3-phospho-1D-myo-inositol (MNXM1517; chebi:58444), C9H18O11P, charge -1, SMILES O=P([O-])(OC[C@H](O)CO)O[C@@H]1[C@H](O)[C@H](O)[C@@H](O)[C@H](O)[C@H]1O
- a 1-acyl-sn-glycero-3-phospho-(1D-myo-inositol) (MNXM1370030; chebi:64771), C10H17O12P*, charge -1, SMILES [*]C(=O)OC[C@@H](O)COP(=O)([O-])O[C@@H]1[C@H](O)[C@H](O)[C@@H](O)[C@H](O)[C@H]1O

The same reaction in each source database:
- Rhea 33167: 2 a 1-acyl-sn-glycero-3-phospho-(1D-myo-inositol) = sn-glycero-3-phospho-1D-myo-inositol + a 1,2-diacyl-sn-glycero-3-phospho-(1D-myo-inositol)
